Curated lipid reactions of one Mus musculus enzyme (SwissLipids):

1. beta-D-galactosyl-(1->4)-N-acetyl-beta-D-glucosaminyl-(1->3)-beta-D-galactosyl-(1->4)-beta-D-glucosyl-(11)-ceramide + GDP-beta-L-fucose => GDP + H+ + alpha-L-fucosyl-(1->2)-beta-D-galactosyl-(1->4)-N-acetyl-beta-D-glucosaminyl-(1->3)-beta-D-galactosyl-(1->4)-beta-D-glucosyl-(11')-N-acyl-sphing-4-enine (RHEA:48305)
2. beta-D-galactosyl-(1->3)-N-acetyl-beta-D-galactosaminyl-(1->4)-beta-D-galactosyl-(1->4)-beta-D-glucosyl-(11')-ceramide + GDP-beta-L-fucose => GDP + H+ + alpha-L-fucosyl-(1->2)-beta-D-galactosyl-(1->3)-N-acetyl-beta-D-galactosaminyl-(1->4)-beta-D-galactosyl-(1->4)-beta-D-glucosyl-(11')-ceramide (RHEA:48321)
3. GDP-beta-L-fucose + beta-D-galactosyl-(1->3)-N-acetyl-beta-D-glucosaminyl-(1->3)-beta-D-galactosyl-(1->4)-beta-D-glucosyl-(11)-ceramide => alpha-L-fucosyl-(1->2)-beta-D-galactosyl-(1->3)-N-acetyl-beta-D-glucosaminyl-(1->3)-beta-D-galactosyl-(1->4)-beta-D-glucosyl-(11)-ceramide + GDP + H+ (RHEA:32176)

Name of this entry: Fut1 (Galactoside alpha-(1,2)-fucosyltransferase 1, P97327), Mus musculus.